Pathway: biotin biosynthesis
Organism: Myxococcus xanthus (strain DK1622)

Class: Cofactor biosynthesis

Member: 8-amino-7-oxononanoate synthase, gene bioF (MXAN_1258), UniProt Q1DCV8, EC 2.3.1.47
  6-carboxyhexanoyl-[ACP] + L-alanine + H(+) = (8S)-8-amino-7-oxononanoate + holo-[ACP] + CO2 [RHEA:42288]
  Cofactors: pyridoxal 5'-phosphate
  Evidence for the pathway: by sequence model

Sub-pathway: biotin from 7,8-diaminononanoate
Step 2 of 2: Biotin synthase, gene bioB (MXAN_1257), UniProt Q1DCV9, EC 2.8.1.6
  (4R,5S)-dethiobiotin + (sulfur carrier)-SH + 2 reduced [2Fe-2S]-[ferredoxin] + 2 S-adenosyl-L-methionine = (sulfur carrier)-H + biotin + 2 5'-deoxyadenosine + 2 L-methionine + 2 oxidized [2Fe-2S]-[ferredoxin] [RHEA:22060]
  Cofactors: [4Fe-4S] cluster, [2Fe-2S] cluster
  Evidence for the pathway: by sequence model
